3-Coumaric acid (cpd09252) in ModelSEED biochemistry

formula C9H7O3, charge -1, mass 163.0; SMILES O=C([O-])/C=C/c1cccc(O)c1; InChIKey KKSDGJDHHZEWEP-SNAWJCMRSA-M

Synonyms: (2E)-3-(3-hydroxyphenyl)prop-2-enoate; (2E)-3-(3-Hydroxyphenyl)prop-2-enoate; (2E)-3-(3-hydroxyphenyl)acrylate; 3-coumarate; 3-hydroxy-trans-cinnamate (incorrect); 3-hydroxy-trans-cinnamate; 3-hydroxycinnamate; 3-hydroxycinnamic acid

KEGG C12621; MetaCyc CPD-10797; ChEBI 47928; BiGG 3hcinnm

Formed in:
- (E)-Cinnamate => 3-Coumaric acid (rxn04596)
- H+ [outside] + 3-Coumaric acid [outside] <=> H+ [inside] + 3-Coumaric acid [inside] (rxn08701)
- 3-Coumaric acid [inside] <=> 3-Coumaric acid [outside] (rxn08702)
Consumed in:
- NADH + O2 + H+ + 3-Coumaric acid => H2O + NAD + 2,3-dihydroxicinnamic acid (rxn04602, EC 1.14.13.127)
- NADH + O2 + H+ + 3-Coumaric acid <=> H2O + NAD + 2,3-dihydroxicinnamic acid (rxn29981)